DRN1 (SGD:S000003325)
GO-CAM causal activity model. Organism: Saccharomyces cerevisiae S288C.

Annotated activities:
- DRN1 has RNA lariat debranching enzyme activator activity; input DBR1 [direct assay: PMID 24919400]
- DRN1 has enzyme activator activity; input DBR1 [direct assay: PMID 24919400]
- DRN1 acts in mRNA splicing, via spliceosome [mutant phenotype: PMID 24919400]
- DRN1 has zinc ion binding [automatically integrated combinatorial: PMID 30358795]
Other statements:
- DRN1 (located in cytosol) [direct assay: PMID 22932476]
- DRN1 (located in nucleus) [high throughput direct assay: PMID 14562095]